EC 4.2.2.21: chondroitin-sulfate-ABC exolyase (BRENDA) (part 1 of 2)
Reaction: Exolytic removal of Delta4-unsaturated disaccharide residues from the non-reducing ends of both polymeric chondroitin/dermatan sulfates and their oligosaccharide fragments.
Class: Lyases > Carbon-oxygen lyases > Acting on polysaccharides
Synonyms: BactnABC, cABCII, chABC, Chondroitin Sulfate Lyase ABC, chondroitinase ABC, chondroitinase ABC II, chondroitinase AC, chondroitinase ACII, chondroitinase-ABC, ChS ABC lyase II
BRENDA pathways: sulfated glycosaminoglycan metabolism
MetaCyc pathways: chondroitin sulfate degradation I (bacterial); dermatan sulfate degradation I (bacterial)

Hascall, V.C.; Riolo, R.L.; Hayward, J.; Reynolds, C.C. Treatment of bovine nasal cartilage proteoglycan with chondroitinases from Flavobacterium heparinum and Proteus vulgaris (1972), J. Biol. Chem., 247, 4521-4528.
Organisms: Pedobacter heparinus, Proteus vulgaris
Substrates and products: bovine nasal cartilage proteoglycan -> 2-acetamido-2-deoxy-3-O-(3-D-gluco-4-enepyranosyluronic acid)-4-O-sulfo-D-galactose + bovine nasal cartilage proteoglycan core [Proteus vulgaris, Pedobacter heparinus]; chondroitin-4-sulfate -> 2-acetamido-2-deoxy-3-O-(3-D-gluco-4-enepyranosyluronic acid)-4-O-sulfo-D-galactose [Proteus vulgaris, Pedobacter heparinus]
Specific activity: colorimetric assay for enzyme activity [Proteus vulgaris, Pedobacter heparinus]

Michelacci, Y.M.; Horton, D.S.P.Q.; Poblacion, C.A. Isolation and characterization of an induced chondroitinase ABC from Flavobacterium heparinum (1987), Biochim. Biophys. Acta, 923, 291-301.
Organisms: Pedobacter heparinus
Substrates and products: chondroitin 4-sulfate -> unsaturated chondroitin 4-sulfate disaccharide; chondroitin 6-sulfate -> unsaturated chondroitin 6-sulfate disaccharide; dermatan sulfate -> unsaturated dermatan sulfate disaccharide
Inhibitors (-): Ca2+ (10 mM, partial inhibition); Fe3+ (10 mM, complete inhibition); Mn2+ (10 mM, partial inhibition); phosphate (10 mM, 10% residual activity)
Specific activity: 1.45 µmol/min/mg (30°C, pH 7.5)
pH optimum: 6-7.5
Temperature optimum: 30 °C
Temperature range: 37 °C (15% residual activity)
Storage: -20°C, 12 months, no loss of activity

Sato, N.; Murata, K.; Kimura, A. Cultural conditions for the induction of chondroitinase ABC in Proteus vulgaris cells (1986), J. Ferment. Technol., 64, 155-159.
Organisms: Proteus vulgaris
Protein: induction of enzyme by addition of chondroitin sulfate C to growth medium
Application: synthesis (Production of enzyme for industrial use. Induction of enzyme by addition of chondroitin sulfate C to growth medium. Optimal conditions are pH 8.0, 25°C, plus the addition of yeast extract, peptone and casamino acid. Induction is inhibited by chloramphenicol and actinomycin D)

Sato, N.; Murata, K.; Kimura, A. Subunit structure of chondroitinase ABC from Proteus vulgaris (1986), Agric. Biol. Chem., 50, 1057-1059.
Organisms: Proteus vulgaris
Subunits: heterodimer (1 * 86000 + 1 * 32000, SDS-PAGE)
Molecular weight: 32000 Da (1 * 86000 + 1 * 32000, SDS-PAGE); 86000 Da (1 * 86000 + 1 * 32000, SDS-PAGE); 120000 Da (gel filtration)

Yamagata, T.; Saito, H.; Habuchi, O.; Suzuki, S. Purification and properties of bacterial chondroitinases and chondrosulfatases (1968), J. Biol. Chem., 243, 1523-1535.
Organisms: Pedobacter heparinus, Proteus vulgaris, Proteus vulgaris NCTC 4636
Protein: growth on medium containing chondroitin sulfate C [Proteus vulgaris, Proteus vulgaris NCTC 4636]
Substrates and products: chondroitin -> ? [Pedobacter heparinus]; chondroitin -> ? (reaction is less efficient than for chondroitin sulfates) [Proteus vulgaris]; chondroitin sulfate A -> DELTA4,5-unsaturated chondroitin sulfate A disaccharide [Proteus vulgaris, Pedobacter heparinus]; chondroitin sulfate B -> DELTA4,5-unsaturated chondroitin sulfate B disaccharide [Proteus vulgaris]; chondroitin sulfate C -> DELTA4,5-unsaturated chondroitin sulfate C disaccharide [Proteus vulgaris, Pedobacter heparinus]; hyaluronic acid -> ? [Pedobacter heparinus]; hyaluronic acid -> ? (bad substrate) [Proteus vulgaris]; no substrate: chondroitin sulfate B, keratosulfate, heparin, or heparitin sulfate [Pedobacter heparinus]; no substrate: keratosulfate, heparin, or heparitin sulfate [Proteus vulgaris, Proteus vulgaris NCTC 4636]
Metals and ions: Ca2+ [Pedobacter heparinus]; Mg2+ [Pedobacter heparinus]; Mn2+ [Pedobacter heparinus]
Inhibitors (-): Cu2+ [Pedobacter heparinus]; Fe2+ [Pedobacter heparinus]; heparin [Pedobacter heparinus]; heparitin sulfate [Pedobacter heparinus]; keratosulfate [Pedobacter heparinus]; Zn2+ [Pedobacter heparinus]
Specific activity: 37.5 µmol/min/mg (pH 8.0, 37°C) [Proteus vulgaris]; 43 µmol/min/mg (pH 8.0, 37°C) [Pedobacter heparinus]
Subunits: monomer (1 * 150000 or slightly lower, SDS-PAGE) [Proteus vulgaris, Pedobacter heparinus]
Molecular weight: 150000 Da (or slightly lower, gel filtration) [Proteus vulgaris, Pedobacter heparinus]
pH optimum: 5 (substrate hyaluronic acid) [Pedobacter heparinus]; 6 (substrate chondroitin) [Pedobacter heparinus]; 6.2 (substrate chondroitin) [Proteus vulgaris]; 6.6 (substrate chondroitin sulfate A, or C) [Pedobacter heparinus]; 6.8 (substrate hyaluronic acid) [Proteus vulgaris]; 8 (substrate chondroitin sulfate A, B or C) [Proteus vulgaris]
Temperature optimum: 37 °C [Proteus vulgaris, Pedobacter heparinus]
Names used: chondroitinase ABC [Proteus vulgaris]; chondroitinase AC [Pedobacter heparinus]; chondroitinase-ABC [Proteus vulgaris]

Linn, S.; Chan, T.; Lipeski, L.; Salyers, A.A. Isolation and characterization of two chondroitin lyases from Bacteroides thetaiotaomicron (1983), J. Bacteriol., 156, 859-866.
Organisms: Bacteroides thetaiotaomicron
Protein: isoenzymes I and II
Substrates and products: chondroitin sulfate A -> ?; chondroitin sulfate C -> ?
Activators (+): phosphate (activity in 20 mM phosphate buffer is less than half of the activity in 50 mM phosphate buffer, maximum activity for isoenzyme I in 50 mM, isoenzyme II in 50-100 mM phosphate)
Inhibitors (-): heparin (50% inhibition at 0.050 mg/ml for enzyme I and 0.005 mg/ml for enzyme II); N-desulfated heparin (50% inhibition at 0.150 mg/ml for enzyme I and 0.025 mg/ml for enzyme II)
Subunits: x * 108000, isoenzyme I, x * 104000, isoenzyme II, SDS-PAGE
Molecular weight: 104000 Da (x * 108000, isoenzyme I, x * 104000, isoenzyme II, SDS-PAGE); 108000 Da (x * 108000, isoenzyme I, x * 104000, isoenzyme II, SDS-PAGE)
pH optimum: 7.1 (isoenzyme I); 7.6 (isoenzyme II)
pI: 7.9 (isoelectric focusing, isoenzyme I); 8 (isoelectric focusing, isoenzyme II)
Stability: sensitive to lyophilization and freezing and thawing, both isoenzyme I and II
Storage: 4°C, two weeks, 70-80% residual activity, both isoenzyme I and II

Aguiarand, J.A.K.; Michelacci, Y.M. Preparation and purification of Flavobacterium heparinum chondroitinases AC and B by hydrophobic interaction chromatography (1999), Braz. J. Med. Biol. Res., 32, 545-550.
Organisms: Pedobacter heparinus
Protein: isoform chondroitinase AC, upon growth on peptone with or without the inducer chondroitin sulfate, high specific activities for chondroitinases during the initial 6 h, which decreased thereafter. In contrast, in tryptic soy broth, high specific activities were obtained after 24 h growth in the presence of the inducer, generating large amounts of chondroitinase-rich extracts
Substrates and products: chondroitin sulfate -> unsaturated sulfated chondroitin disaccharide
Inhibitors (-): not inhibitory: ammonium sulfate
Purification: isoform chondroitinase AC, cell disruption by ultrasound, under mild conditions, solubilization of most of enzyme activity

Takagaki, K.; Munakata, H.; Majima, M.; Kakizaki, I.; Endo, M. Chimeric glycosaminoglycan oligosaccharides synthesized by enzymatic reconstruction and their use in substrate specificity determination of Streptococcus hyaluronidase (2000), J. Biochem., 127, 695-702.
Organisms: Streptococcus dysgalactiae
Substrates and products: GlcA-beta-(1->3)-GalNAc-beta-(1->4)-GlcA-beta-(1->3)-GalNAc-beta-(1->4)-GlcA-beta-(1->3)-GalNAc-beta-(1->4)-GlcA-beta-(1->3)-GalNAc-beta-2-pyridinaminoside + H2O -> GlcA-beta-(1->3)-GalNAc + DELTA4GlcA-beta-(1->3)-GalNAc + GlcA-beta-(1->3)-GalNAc-beta-(1->4)-GlcA-beta-(1->3)-GalNAc-beta-2-pyridinaminoside; GlcA-beta-(1->3)-GalNAc-beta-(1->4)-GlcA-beta-(1->3)-GalNAc-beta-(1->4)-GlcA-beta-(1->3)-GalNAc-beta-2-pyridinaminoside + H2O -> GlcA-beta-(1->3)-GalNAc + DELTA4GlcA-beta-(1->3)-GalNAc-beta-(1->4)-GlcA-beta-(1->3)-GalNAc-beta-2-pyridinaminoside; GlcA-beta-(1->3)-GalNAc-beta-(1->4)-GlcA-beta-(1->3)-GalNAc-beta-(1->4)-GlcA-beta-(1->3)-GalNAc4S-beta-(1->4)-GlcA-beta-(1->3)-GalNAc4S-beta-(1->4)-GlcA-beta-(1->3)-GalNAc4S-beta-2-pyridinaminoside + 2 H2O -> GlcA-beta-(1->3)-GalNAc + DELTA4GlcA-beta-(1->3)-GalNAc + GlcA-beta-(1->3)-GalNAc4S-beta-(1->4)-GlcA-beta-(1->3)-GalNAc4S-beta-(1->4)-GlcA-beta-(1->3)-GalNAc4S-beta-2-pyridinaminoside; GlcA-beta-(1->3)-GalNAc-beta-(1->4)-GlcA-beta-(1->3)-GalNAc-beta-(1->4)-GlcA-beta-(1->3)-GalNAc6S-beta-(1->4)-GlcA-beta-(1->3)-GalNAc6S-beta-(1->4)-GlcA-beta-(1->3)-GalNAc6S-beta-2-pyridinaminoside + 2 H2O -> GlcA-beta-(1->3)-GalNAc + GlcA-beta-(1->3)-GalNAc + DELTA4GlcA-beta-(1->3)-GalNAc6S-beta-(1->4)-GlcA-beta-(1->3)-GalNAc6S-beta-(1->4)-GlcA-beta-(1->3)-GalNAc6S-beta-2-pyridinaminoside; GlcA-beta-(1->3)-GalNAc-beta-(1->4)-GlcA-beta-(1->3)-GalNAc4S-beta-(1->4)-GlcA-beta-(1->3)-GalNAc4S-beta-(1->4)-GlcA-beta-(1->3)-GalNAc4S-beta-2-pyridinaminoside + H2O -> GlcA-beta-(1->3)-GalNAc + DELTA4GlcA-beta-(1->3)-GalNAc4S-beta-(1->4)-GlcA-beta-(1->3)-GalNAc4S-beta-(1->4)-GlcA-beta-(1->3)-GalNAc4S-beta-2-pyridinaminoside; GlcA-beta-(1->3)-GalNAc-beta-(1->4)-GlcA-beta-(1->3)-GalNAc4S-beta-(1->4)-GlcA-beta-(1->3)-GalNAc4S-beta-(1->4)-GlcA-beta-(1->3)-GalNAc6S-beta-2-pyridinaminoside + H2O -> GlcA-beta-(1->3)-GalNAc + DELTA4GlcA-beta-(1->3)-GalNAc4S-beta-(1->4)-GlcA-beta-(1->3)-GalNAc4S-beta-(1->4)-GlcA-beta-(1->3)-GalNAc6S-beta-2-pyridinaminoside; GlcA-beta-(1->3)-GalNAc-beta-(1->4)-GlcA-beta-(1->3)-GalNAc6S-beta-(1->4)-GlcA-beta-(1->3)-GalNAc6S-beta-(1->4)-GlcA-beta-(1->3)-GalNAc6S-beta-2-pyridinaminoside + H2O -> GlcA-beta-(1->3)-GalNAc + DELTA4GlcA-beta-(1->3)-GalNAc6S-beta-(1->4)-GlcA-beta-(1->3)-GalNAc6S-beta-(1->4)-GlcA-beta-(1->3)-GalNAc6S-beta-2-pyridinaminoside; GlcA-beta-(1->3)-GalNAc4S-beta-(1->4)-GlcA-beta-(1->3)-GalNAc4S-beta-(1->4)-GlcA-beta-(1->3)-GalNAc-beta-(1->4)-GlcA-beta-(1->3)-GalNAc-beta-(1->4)-GlcA-beta-(1->3)-GalNAc-beta-2-pyridinaminoside + 2 H2O -> GlcA-beta-(1->3)-GalNAc4S-beta-(1->4)-GlcA-beta-(1->3)-GalNAc4S-beta-(1->4)-GlcA-beta-(1->3)-GalNAc + DELTA4GlcA-beta-(1->3)-GalNAc-beta-(1->4)-GlcA-beta-(1->3)-GalNAc-beta-2-pyridinaminoside; GlcA-beta-(1->3)-GalNAc6S-beta-(1->4)-GlcA-beta-(1->3)-GalNAc6S-beta-(1->4)-GlcA-beta-(1->3)-GalNAc-beta-(1->4)-GlcA-beta-(1->3)-GalNAc-beta-(1->4)-GlcA-beta-(1->3)-GalNAc-beta-2-pyridinaminoside + 2 H2O -> GlcA-beta-(1->3)-GalNAc6S-beta-(1->4)-GlcA-beta-(1->3)-GalNAc6S-beta-(1->4)-GlcA-beta-(1->3)-GalNAc + DELTA4GlcA-beta-(1->3)-GalNAc-beta-(1->4)-GlcA-beta-(1->3)-GalNAc-beta-2-pyridinaminoside; GlcA-beta-(1->3)-GlcNAc-beta-(1->4)-GlcA-beta-(1->3)-GalNAc6S-beta-(1->4)-GlcA-beta-(1->3)-GalNAc6S-beta-(1->4)-GlcA-beta-(1->3)-GalNAc6S-beta-2-pyridinaminoside + H2O -> GlcA-beta-(1->3)-GlcNAc + DELTA4GlcA-beta-(1->3)-GalNAc6S-beta-(1->4)-GlcA-beta-(1->3)-GalNAc6S-beta-(1->4)-GlcA-beta-(1->3)-GalNAc6S-beta-2-pyridinaminoside; IdoA-beta-(1->3)-GalNAc-beta-(1->4)-GlcA-beta-(1->3)-GalNAc6S-beta-(1->4)-GlcA-beta-(1->3)-GalNAc6S-beta-(1->4)-GlcA-beta-(1->3)-GalNAc6S-beta-2-pyridinaminoside + H2O -> IdoA-beta-(1->3)-GalNAc + DELTA4GlcA-beta-(1->3)-GalNAc6S-beta-(1->4)-GlcA-beta-(1->3)-GalNAc6S-beta-(1->4)-GlcA-beta-(1->3)-GalNAc6S-beta-2-pyridinaminoside

Hamai, A.; Hashimoto, N.; Mochizuki, H.; Kato, F.; Makiguchi, Y.; Horie, K.; Suzuki, S. Two distinct chondroitin sulfate ABC lyases. An endoeliminase yielding tetrasaccharides and an exoeliminase preferentially acting on oligosaccharides (1997), J. Biol. Chem., 272, 9123-9130.
Organisms: Proteus vulgaris
Protein: NCTC 4636; NCTC 4636, induced by chondroitin sulfate, isoenzyme ChS ABC lyase II
Reaction and mechanism: [GlcAbeta(1-3)GalNAc(4S)beta(1-4)]3 = [GlcAbeta(1-3)GalNAc(4S)beta(1-4)]2 + 2-(acetylamino)-2-deoxy-3-O-alpha-L-threo-hex-4-enopyranuronosyl-4-O-sulfo-beta-D-galactopyranose (related enzyme EC 4.2.2.20)
Substrates and products: chondroitin -> ? (96% of the rate with chondroitin-6-sulfate); chondroitin 4-sulfate -> ? (83% of the rate with chondroitin-6-sulfate); chondroitin 6-sulfate -> unsaturated chondroitin 6-sulfate disaccharide; chondroitin sulfate D -> ? (93% of the rate with chondroitin-6-sulfate); chondroitin sulfate E -> ? (90% of the rate with chondroitin-6-sulfate); chondroitin sulfate proteoglycan -> ? (67% of the rate with chondroitin-6-sulfate); dermatan sulfate -> ? (77% of the rate with chondroitin-6-sulfate); hyaluronan -> ? (17% of the rate with chondroitin-6-sulfate); no substrate: keratan sulfate, heparin, heparan sulfate. Activity of enzyme increases with decreasing of chain size from poly-, hexa-, to tetrasaccharide substrates
Inhibitors (-): not inhibitory: Ni2+, Fe2+, Cu2+, Ca2+, Mg2+, Ba2+, Mn2+; Zn2+ (1 mM, complete inhibition)
KM: 0.08 mM for chondroitin-6-sulfate (pH 8.0, 37°C)
Specific activity: 34 µmol/min/mg (pH 8.0, 37°C)
pH optimum: 8
Temperature optimum: 40 °C
pI: 8 (and 8.25, isoelectric focusing); 8.25 (and 8.0, isoelectric focusing)
Thermal stability: 40 °C (30 min, 23% loss of activity)
Names used: ChS ABC lyase II

Prabhakar, V.; Capila, I.; Bosques, C.J.; Pojasek, K.; Sasisekharan, R. Chondroitinase ABC I from Proteus vulgaris: cloning, recombinant expression and active site identification (2005), Biochem. J., 386, 103-112.
Organisms: Proteus vulgaris
Substrates and products: chondroitin -> ?; chondroitin 6-sulfate -> unsaturated chondroitin 6-sulfate disaccharide; chondroitin sulfate D -> ?; chondroitin sulfate E -> ?; dermatan sulfate -> ?; hyaluronan -> ?
Activators (+): NaCl (optimal concentration 62.5 mM for substrate chondroitin 6-sulfate, inhibitory above 125 mM, optimal concentration 125 mM for substrate dermatan sulfate, inhibitory above 250 mM); Sodium acetate (required)
Inhibitors (-): NaCl (optimal concentration 62.5 mM for substrate chondroitin 6-sulfate, 50% inhibition at 125 mM, optimal concentration 125 mM for substrate dermatan sulfate, 50% inhibition at 250 mM)
KM: 0.0012 mM for chondroitin 6-sulfate (wild-type, pH 8.0); 0.0015 mM for chondroitin 4-sulfate (wild-type, pH 8.0); 0.0025 mM for dermatan sulfate (wild-type, pH 8.0); 0.0051 mM for dermatan sulfate (mutant H712A, pH 8.0); 0.0069 mM for dermatan sulfate (mutant H561A, pH 8.0); 0.0086 mM for chondroitin 6-sulfate (mutant H712A, pH 8.0); 0.015 mM for chondroitin 6-sulfate (mutant H561A, pH 8.0); 0.02 mM for chondroitin 6-sulfate (mutant R500A, pH 8.0); 0.036 mM for dermatan sulfate (mutant R500A, pH 8.0)
kcat: 2.7 s-1 for dermatan sulfate (mutant R500A, pH 8.0); 7 s-1 for chondroitin 6-sulfate (mutant R500A, pH 8.0); 10 s-1 for dermatan sulfate (mutant H712A, pH 8.0); 19 s-1 for chondroitin 6-sulfate (mutant H712A, pH 8.0); 66 s-1 for dermatan sulfate (mutant H561A, pH 8.0); 450 s-1 for dermatan sulfate (wild-type, pH 8.0); 617 s-1 for chondroitin 6-sulfate (wild-type, pH 8.0); 652 s-1 for chondroitin 6-sulfate (mutant H561A, pH 8.0); 867 s-1 for chondroitin 4-sulfate (wild-type, pH 8.0)
Specific activity: 14.8 µmol/min/mg (substrate hyaluronan, pH 8.0); 34.8 µmol/min/mg (substrate chondroitin sulfate E, pH 8.0); 54.2 µmol/min/mg (substrate chondroitin sulfate D, pH 8.0); 69.8 µmol/min/mg (substrate chondroitin, pH 8.0); 122.3 µmol/min/mg (substrate dermatan sulfate, pH 8.0); 174.6 µmol/min/mg (substrate chondroitin 6-sulfate, pH 8.0); 290.6 µmol/min/mg (substrate chondroitin 4-sulfate, pH 8.0)
Variants: E653A (no enzymic activity); H501A (no enzymic activity); H561A (increase in Km-values); H712A (increase in Km-values); R500A (increase in Km-values, large decrease in kcat values); R560A (no enzymic activity); Y508A (no enzymic activity)
Subunits: x * 110000, SDS-PAGE, x * 112614, calculated
Molecular weight: 110000 Da (x * 110000, SDS-PAGE, x * 112614, calculated); 112614 Da (x * 110000, SDS-PAGE, x * 112614, calculated)
pH optimum: 8; 9 (inactive)
Temperature optimum: 30 °C (and up to 37, substrate dermatan sulfate); 37 °C (substrate chondroitin 6-sulfate)
Thermal stability: 45 °C (dramatic loss of activity)

Prabhakar, V.; Raman, R.; Capila, I.; Bosques, C.J.; Pojasek, K.; Sasisekharan, R. Biochemical characterization of the chondroitinase ABC I active site (2005), Biochem. J., 390, 395-405.
Organisms: Proteus vulgaris
Substrates and products: chondroitin 6-sulfate -> unsaturated chondroitin 6-sulfate disaccharide; dermatan sulfate -> ?
KM: 0.0012 mM for chondroitin 6-sulfate (wild-type, pH 8.0, 37°C); 0.0025 mM for dermatan sulfate (wild-type, pH 8.0, 37°C); 0.0042 mM for dermatan sulfate (mutant E653Q, pH 8.0, 37°C); 0.0061 mM for chondroitin 6-sulfate (mutant E653Q, pH 8.0, 37°C); 0.02 mM for chondroitin 6-sulfate (mutant R500A, pH 8.0, 37°C); 0.036 mM for dermatan sulfate (mutant R500A, pH 8.0, 37°C); 0.036 mM for chondroitin 6-sulfate (mutant Y508F, pH 8.0, 37°C); 0.049 mM for dermatan sulfate (mutant Y508F, pH 8.0, 37°C)
kcat: 0.5 s-1 for chondroitin 6-sulfate (mutant Y508F, pH 8.0, 37°C); 1.8 s-1 for dermatan sulfate (mutant Y508F, pH 8.0, 37°C); 2.7 s-1 for dermatan sulfate (mutant R500A, pH 8.0, 37°C); 6.8 s-1 for chondroitin 6-sulfate (mutant R500A, pH 8.0, 37°C); 26.7 s-1 for chondroitin 6-sulfate (mutant E653Q, pH 8.0, 37°C); 87 s-1 for dermatan sulfate (mutant E653Q, pH 8.0, 37°C); 450 s-1 for dermatan sulfate (wild-type, pH 8.0, 37°C); 617 s-1 for chondroitin 6-sulfate (wild-type, pH 8.0, 37°C)
Variants: E653A (no enzymic activity); E653D (no enzymic activity); E653Q (5fold increase in Km-value); H501A (no enzymic activity); H501K (no enzymic activity); H501R (no enzymic activity); R500A (20fold increase in Km-value); R560A (no enzymic activity); Y508A (no enzymic activity); Y508F (30fold increase in Km-value)

Saito, H.; Yamagata, T.; Suzuki, S. Enzymatic methods for the determination of small quantities of isomeric chondroitin sulfates (1968), J. Biol. Chem., 243, 1536-1542.
Organisms: Pedobacter heparinus, Proteus vulgaris, Proteus vulgaris NCTC 4636
Protein: growth on medium containing chondroitin sulfate C [Proteus vulgaris, Proteus vulgaris NCTC 4636]
Specific activity: micromethods for the measurement of as little as 3 pg of chondroitin sulfate A, B, or C in mixtures with other mucopolysaccharides or in urine [Proteus vulgaris, Pedobacter heparinus]
Application: analysis (micromethods for the measurement of as little as 3 pg of chondroitin sulfate A, B, or C in mixtures with other mucopolysaccharides or in urine) [Proteus vulgaris, Pedobacter heparinus]

Suzuki, S.; Saito, H.; Yamagata, T.; Anno, K.; Seno, N.; Kawai, Y.; Furuhashi, T. Formation of three types of disulfated disaccharides from chondroitin sulfates by chondroitinase digestion (1968), J. Biol. Chem., 243, 1543-1550.
Organisms: Proteus vulgaris
Substrates and products: chondroitin sulfate A -> unsaturated sulfated chondroitin A disaccharide; chondroitin sulfate B -> DELTA4,5-unsaturated chondroitin sulfate B disaccharide (product: contains 2-acetamido-2-deoxy-3-O-(P-n-gluco-4-enepyranosyluronic acid)-4-O-sulfo-n-galactose); chondroitin sulfate C -> unsaturated chondroitin sulfate C disaccharide; chondroitin sulfate D -> unsaturated chondroitin sulfate D disaccharide (product: contains 2-acetamido-2-deoxy-3-O-(P-n-gluco-4-enepyranosyluronic acid)-6-O-sulfo-D-galactose); chondroitin sulfate E -> unsaturated chondroitin sulfate E disaccharide

Zhang, Z.; Park, Y.; Kemp, M.M.; Zhao, W.; Im, A.R.; Shaya, D.; Cygler, M.; Kim, Y.S.; Linhardt, R.J. Liquid chromatography-mass spectrometry to study chondroitin lyase action pattern (2009), Anal. Biochem., 385, 57-64.
Organisms: Bacteroides thetaiotaomicron, Paenarthrobacter aurescens
Protein: chonabc (Q8A2I1) [Bacteroides thetaiotaomicron]
Substrates and products: chondroitin 4-sulfate -> ? (liquid chromatography-mass spectrometry is applied to determine the action pattern of different chondroitin lyases: products afforded by chondroitinase ABC from Bacteroides thetaiotaomicron and chondroitinase ACII from Arthrobacter aurescens, contain primarily unsatuated disaccharide. These two exolytic enzymes showed different minor products, suggesting some subtle specificity differences between the actions of these two exolytic lyases on chondroitin sulfate A) [Paenarthrobacter aurescens, Bacteroides thetaiotaomicron]
pH optimum: 7 (assay at) [Paenarthrobacter aurescens, Bacteroides thetaiotaomicron]
Temperature optimum: 37 °C (assay at) [Paenarthrobacter aurescens, Bacteroides thetaiotaomicron]
Cloning: expressed in Escherichia coli [Bacteroides thetaiotaomicron]
Names used: chondroitinase ABC [Bacteroides thetaiotaomicron]; chondroitinase ACII [Paenarthrobacter aurescens]

Shaya, D.; Hahn, B.; Park, N.Y.; Sim, J.; Kim, Y.S.; Cygler, M. Characterization of Chondroitin Sulfate Lyase ABC from Bacteroides thetaiotaomicron WAL2926 (2008), Biochemistry, 47, 6650-6661.
Organisms: Bacteroides thetaiotaomicron
Protein: chonabc (Q8A2I1)
Reaction and mechanism: [GlcAbeta(1-3)GalNAc(4S)beta(1-4)]3 = [GlcAbeta(1-3)GalNAc(4S)beta(1-4)]2 + 2-(acetylamino)-2-deoxy-3-O-alpha-L-threo-hex-4-enopyranuronosyl-4-O-sulfo-beta-D-galactopyranose (only disaccharide products and no tetrasaccharide for each of the substrates tested are found during the course of digestion, consistent with an exolytic mode of action for the enzyme)
Substrates and products: chondroitin sulfate A -> ? (bovine trachea, relative activity: 100%); chondroitin sulfate C -> ? (shark cartilage, relative activity: 61.1%); chondroitin sulfate D -> ? (skate cartilage, relative activity: 18.5%); chondroitin sulfate E -> ? (skate cartilage, relative activity: 36.7%); dermatan sulfate -> ? (porcine intestinal mucosa, relative activity: 9.1%); high molecular weight hyaluronic acid D -> ? (relative activity: 1.1%); low molecular weight hyaluronic acid D -> ? (relative activity: 1.1%)
Metals and ions: Ca2+ (stimulates activity, particularly against dermatan sulfate); Mg2+ (stimulates activity, particularly against dermatan sulfate); for the monovalent ions tested, increasing the concentration of Na+, K+, or CS+ chloride from 0 to 0.1 M increases the activity against all substrates. Further increases in salt concentration reduces the activity dramatically, with 50% inhibition occurring at 0.15 M and a nearly complete inhibition at 0.4 M salt
KM: 0.012 mM for chondroitin sulfate C (mutant H453N); 0.026 mM for chondroitin sulfate C (mutant H345N); 0.033 mM for chondroitin sulfate C (wild-type); 0.034 mM for chondroitin sulfate A (mutant H453N); 0.035 mM for chondroitin sulfate C (mutant E628Q); 0.039 mM for chondroitin sulfate A (mutant H344N); 0.045 mM for chondroitin sulfate A (mutant H345Q); 0.061 mM for dermatan sulfate (wild-type); 0.061 mM for chondroitin sulfate A (mutant H345N); 0.067 mM for chondroitin sulfate A (wild-type); 0.073 mM for chondroitin sulfate A (mutant H344Q); 0.084 mM for chondroitin sulfate C (mutant H344N); 0.09 mM for dermatan sulfate (mutant H344N); 0.102 mM for chondroitin sulfate C (mutant H345Q); 0.158 mM for chondroitin sulfate A (mutant E628Q)
kcat: 4.41 s-1 for chondroitin sulfate C (mutant E628Q); 6.6 s-1 for chondroitin sulfate C (mutant H345N); 6.8 s-1 for chondroitin sulfate C (mutant H453N); 9.06 s-1 for dermatan sulfate (mutant H344N); 10.38 s-1 for chondroitin sulfate A (mutant E628Q); 10.85 s-1 for chondroitin sulfate C (mutant H345Q); 13.15 s-1 for chondroitin sulfate A (mutant H453N); 16.78 s-1 for chondroitin sulfate A (mutant H344Q); 18.7 s-1 for chondroitin sulfate C (mutant H344N); 21 s-1 for chondroitin sulfate A (mutant H345N); 23.46 s-1 for chondroitin sulfate A (mutant H345Q); 38.45 s-1 for dermatan sulfate (wild-type); 42.2 s-1 for chondroitin sulfate A (mutant H344N); 173 s-1 for chondroitin sulfate C (wild-type); 263.2 s-1 for chondroitin sulfate A (wild-type)
Variants: E628D (mutant shows no activity); E628Q (Km (mM) (chondroitin sulfate A) 0.158, (chondroitin sulfate C) 0.035, kcat (1/sec) (chondroitin sulfate A) 10.38, (chondroitin sulfate B) 4.41, no activity toward dermatan sulfate); H344D (mutant shows no activity); H344E (mutant shows no activity); H344N (Km (mM) (chondroitin sulfate A) 0.039, (chondroitin sulfate C) 0.084, (dermatan sulfate) 0.09, kcat (1/sec) (chondroitin sulfate A) 42.2, (chondroitin sulfate B) 18.7, (dermatan sulfate) 9.06); H344Q (Km (mM) (chondroitin sulfate A) 0.073, kcat (1/sec) (chondroitin sulfate A) 16.78, no activity toward dermatan sulfate or chondroitin sulfate C); H345D/E (mutant shows no activity); H345N (Km (mM) (chondroitin sulfate A) 0.061, (chondroitin sulfate C) 0.026, kcat (1/sec) (chondroitin sulfate A) 21, (chondroitin sulfate B) 6.6, no activity toward dermatan sulfate); H345Q (Km (mM) (chondroitin sulfate A) 0.045, (chondroitin sulfate C) 0.102, kcat (1/sec) (chondroitin sulfate A) 23.46, (chondroitin sulfate B) 10.85, no activity toward dermatan sulfate); H453N (Km (mM) (chondroitin sulfate A) 0.034, (chondroitin sulfate C) 0.012, kcat (1/sec) (chondroitin sulfate A) 13.15, (chondroitin sulfate B) 6.8, no activity toward dermatan sulfate); H454/D/N/Q (mutant shows no activity); Y461A (mutant shows no activity)
pH optimum: 7.6
pH range: 7-8
Temperature optimum: 37 °C
Temperature range: 25-40 °C (no significant reduction in activity at temperatures in the range of 25-40 °C)
Thermal stability: 25-40 °C (above 40°C the enzyme gets denaturated)
Cloning: expressed in Escherichia coli as a His-tagged fusion protein
Purification: using a combination of DEAE-, Ni-NTA-, Mono-S HR 10/10, and HiLoad 16/60 Superdex 200-columns
Names used: BactnABC; Chondroitin Sulfate Lyase ABC

Shaya, D.; Hahn, B.; Bjerkan, T.M.; Kim, W.S.; Park, N.Y.; Sim, J.; Kim, Y.; Cygler, M. Composite active site of chondroitin lyase ABC accepting both epimers of uronic acid (2008), Glycobiology, 18, 270-277.
Organisms: Bacteroides thetaiotaomicron
Protein: chonabc (Q8A2I1)
Substrates and products: chondroitin sulfate A -> ? (from porcine trachea); chondroitin sulfate C -> ? (from shark cartilage); dermatan sulfate -> ? (from porcine intestinal mucosa)
Metals and ions: Ca2+ (addition of Mg2+ or Ca2+ has a dramatically different effect on activity toward CS (glucuronic acid) and DS (iduronic acid). The specific activity for CS substrates increases only moderately (2fold) while an increase of 25fold is observed for DS); Mg2+ (addition of Mg2+ or Ca2+ has a dramatically different effect on activity toward CS (glucuronic acid) and DS (iduronic acid). The specific activity for CS substrates increases only moderately (2fold) while an increase of 25fold is observed for DS)
KM: 0.02 mM for chondroitin sulfate C (mutant H453A); 0.033 mM for chondroitin sulfate C (wild-type); 0.038 mM for chondroitin sulfate A (mutant H453A); 0.044 mM for dermatan sulfate (mutant H453A); 0.05 mM for chondroitin sulfate C (mutant Q173A); 0.061 mM for dermatan sulfate (wild-type); 0.067 mM for chondroitin sulfate A (wild-type); 0.071 mM for dermatan sulfate (mutant Q173A); 0.071 mM for dermatan sulfate (mutant R267A); 0.098 mM for chondroitin sulfate C (mutant R267A); 0.102 mM for chondroitin sulfate A (mutant Q173A); 0.109 mM for chondroitin sulfate A (mutant R267A); 0.134 mM for chondroitin sulfate C (mutant H344A); 0.171 mM for chondroitin sulfate A (mutant H345A); 0.195 mM for chondroitin sulfate C (mutant H345A); 0.202 mM for chondroitin sulfate A (mutant H344A)
kcat: 4.1 s-1 for dermatan sulfate (mutant R267A); 5.8 s-1 for dermatan sulfate (mutant H453A); 6.41 s-1 for chondroitin sulfate C (mutant H453A); 6.8 s-1 for dermatan sulfate (mutant Q173A); 17 s-1 for chondroitin sulfate A (mutant H453A); 30.88 s-1 for chondroitin sulfate C (mutant H345A); 33 s-1 for chondroitin sulfate C (mutant Q173A); 35.71 s-1 for chondroitin sulfate C (mutant H344A); 38.45 s-1 for dermatan sulfate (wild-type); 61.7 s-1 for chondroitin sulfate C (mutant R267A); 63 s-1 for chondroitin sulfate A (mutant H345A); 92.66 s-1 for chondroitin sulfate A (mutant H344A); 123 s-1 for chondroitin sulfate A (mutant Q173A); 173 s-1 for chondroitin sulfate C (wild-type); 205 s-1 for chondroitin sulfate A (mutant R267A); 263.2 s-1 for chondroitin sulfate A (wild-type)
Variants: E628D (mutant shows no activity); H344A (Km (mM) (chondroitin sulfate A) 0.202, (chondroitin sulfate C) 0.134, kcat (1/sec) (chondroitin sulfate A) 92.66, (chondroitin sulfate B) 35.71, no activity toward dermatan sulfate); H345A (Km (mM) (chondroitin sulfate A) 0.171, (chondroitin sulfate C) 0.195, kcat (1/sec) (chondroitin sulfate A) 63, (chondroitin sulfate B) 30.88, no activity toward dermatan sulfate); H453A (Km (mM) (chondroitin sulfate A) 0.038, (chondroitin sulfate C) 0.02, (dermatan sulfate) 0.044, kcat (1/sec) (chondroitin sulfate A) 17, (chondroitin sulfate B) 6.41, (dermatan sulfate) 5.8); H454A (mutant shows no activity); Q173A (Km (mM) (chondroitin sulfate A) 0.102, (chondroitin sulfate C) 0.050, (dermatan sulfate) 0.071, kcat (1/sec) (chondroitin sulfate A) 123, (chondroitin sulfate B) 33, (dermatan sulfate) 6.8); R172A (mutant shows no activity); R267A (Km (mM) (chondroitin sulfate A) 0.109, (chondroitin sulfate C) 0.098, (dermatan sulfate) 0.071, kcat (1/sec) (chondroitin sulfate A) 205, (chondroitin sulfate B) 61.7, (dermatan sulfate) 4.1); R514A (mutant shows no activity); Y461F (mutant shows no activity)
pH optimum: 7.6 (assay at)
Temperature optimum: 37 °C (assay at)
Crystal structure: crystal structure identifies additional structurally conserved residues potentially involved in catalysis. A conserved cluster located 12 A from the catalytic tetrad is shown. A His in this cluster is essential for catalysis of dermatane sulfate but not chondroitin sulfate. The enzyme utilizes a single substrate-binding site while having two partially overlapping active sites catalyzing the respective reactions. The spatial separation of the two sets of residues suggests a substrate-induced conformational change that brings all catalytically essential residues close together
Names used: chondroitinase ABC

Prabhakar, V.; Capila, I.; Soundararajan, V.; Raman, R.; Sasisekharan, R. Recombinant expression, purification, and biochemical characterization of chondroitinase ABC II from Proteus vulgaris (2009), J. Biol. Chem., 284, 974-982.
Organisms: Proteus vulgaris
Protein: strain ATCC 6896
Substrates and products: chondroitin -> ?; chondroitin 4-sulfate -> unsaturated chondroitin 4-sulfate disaccharide (product: the major product); chondroitin 6-sulfate -> ?; chondroitin sulfate D -> ?; chondroitin sulfate E -> ?; dermatan sulfate -> 2-acetamido-2-deoxy-3-O-(3-D-gluco-4-enepyranosyluronic acid)-4-O-sulfo-D-galactose + 2-acetamido-2-deoxy-3-O-(3-D-gluco-4-enepyranosyluronic acid)-6-O-sulfo-D-galactose + 2-acetamido-2-deoxy-3-O-(3-D-gluco-4-enepyranosyluronic acid)-4,6-O-bis-sulfo-D-galactose; cABCII is an exolytic enzyme that cleaves the substrate only at the nonreducing end of the polysaccharide; the recombinant protein with the sequence discrepancies is unable to effectively process galactosaminoglycan substrates, the enzyme does not react with hyaluronan, heparin/heparan sulfate, and keratan sulfate
KM: 0.0076 mM for dermatan sulfate (mutant enzyme H456A, in 50mM Tris/HCl, pH 8.0, at 37°C); 0.0077 mM for chondroitin 6-sulfate (mutant enzyme H452A, in 50mM Tris/HCl, pH 8.0, at 37°C); 0.0091 mM for dermatan sulfate (mutant enzyme H452A, in 50mM Tris/HCl, pH 8.0, at 37°C); 0.0098 mM for chondroitin 6-sulfate (wild type enzyme, in 50mM Tris/HCl, pH 8.0, at 37°C); 0.0104 mM for chondroitin 6-sulfate (mutant enzyme H456A, in 50mM Tris/HCl, pH 8.0, at 37°C); 0.0161 mM for chondroitin 4-sulfate (wild type enzyme, in 50mM Tris/HCl, pH 8.0, at 37°C); 0.0192 mM for dermatan sulfate (wild type enzyme, in 50mM Tris/HCl, pH 8.0, at 37°C)
kcat: 0.072 s-1 for dermatan sulfate (mutant enzyme H452A, in 50mM Tris/HCl, pH 8.0, at 37°C); 0.17 s-1 for chondroitin 6-sulfate (mutant enzyme H452A, in 50mM Tris/HCl, pH 8.0, at 37°C); 2.4 s-1 for dermatan sulfate (mutant enzyme H456A, in 50mM Tris/HCl, pH 8.0, at 37°C); 7.13 s-1 for chondroitin 6-sulfate (mutant enzyme H456A, in 50mM Tris/HCl, pH 8.0, at 37°C); 16.67 s-1 for chondroitin 4-sulfate (wild type enzyme, in 50mM Tris/HCl, pH 8.0, at 37°C); 19.17 s-1 for dermatan sulfate (wild type enzyme, in 50mM Tris/HCl, pH 8.0, at 37°C); 21.67 s-1 for chondroitin 6-sulfate (wild type enzyme, in 50mM Tris/HCl, pH 8.0, at 37°C)
kcat/KM: 8.3 mM-1 s-1 for dermatan sulfate (mutant enzyme H452A, in 50mM Tris/HCl, pH 8.0, at 37°C); 23.3 mM-1 s-1 for chondroitin 6-sulfate (mutant enzyme H452A, in 50mM Tris/HCl, pH 8.0, at 37°C); 316.7 mM-1 s-1 for dermatan sulfate (mutant enzyme H456A, in 50mM Tris/HCl, pH 8.0, at 37°C); 683.3 mM-1 s-1 for chondroitin 6-sulfate (mutant enzyme H456A, in 50mM Tris/HCl, pH 8.0, at 37°C); 1000 mM-1 s-1 for dermatan sulfate (wild type enzyme, in 50mM Tris/HCl, pH 8.0, at 37°C); 1000 mM-1 s-1 for chondroitin 4-sulfate (wild type enzyme, in 50mM Tris/HCl, pH 8.0, at 37°C); 2200 mM-1 s-1 for chondroitin 6-sulfate (wild type enzyme, in 50mM Tris/HCl, pH 8.0, at 37°C)
Variants: E608A (the mutant does not show detectable activity on either chondroitin 6-sulfate or dermatan sulfate); H452A (the mutant shows similar Km values to the wild type enzyme but a 100fold reduced catalytic efficiency); H453A (the mutant does not show detectable activity on either chondroitin 6-sulfate or dermatan sulfate); H456A (the mutant shows about 3fold reduction in catalytic efficiency); R513A (the mutant does not show detectable activity on either chondroitin 6-sulfate or dermatan sulfate); Y460A (the mutant does not show detectable activity on either chondroitin 6-sulfate or dermatan sulfate)
Molecular weight: 100000 Da (SDS-PAGE)
Cloning: expressed in Escherichia coli BL21(DE3) cells
Purification: Hi-Trap Ni-chelate column chromatography, gel filtration
Names used: cABCII (isoform); chondroitinase ABC II